Bile Acids and Salts
Canis lupus familiaris, Comparative Toxicogenomics Database, MeSH D001647

Bile Acids and Salts results in decreased expression of mRNA:
- ATP5F1B (PMID 15883737)

Interactions in context:
- [Hydrochloric Acid co-treated with Bile Acids and Salts] results in decreased expression of ATP5F1B mRNA (PMID 15883737)
